Pathway figure: Retinoid metabolic pathway
Paper: Alcohol and Aldehyde Dehydrogenases: Retinoid Metabolic Effects in Mouse Knockout Models. Sandeep Kumar, et al. Biochim Biophys Acta. ;1821(1):198-205. PMC3161159, F1
Candidate Homo sapiens genes, from OCR of the figure and alias matching: LRAT, ALDH1A3, CYP26A1, CYP26C1, CYP26B1, RARB, RARA

Caption: Retinoid metabolic pathway. All-trans-retinol (the alcohol form of vitamin A) can be converted to retinyl esters for storage through the action lecithin-retinol acyltransferase (LRAT) and cellular retinol-binding protein-1 (CRBP1). Alternatively, all-trans-retinol can be oxidized to all-trans-retinaldehyde by either alcohol dehydrogenase (ADH) or retinol dehydrogenase (RDH) using NAD as cofactor. All-trans-retinaldehyde can also be generated by cleavage of beta-carotene (provitamin A) by carotenoid-15,15′-oxygenase (CMO1). All-trans-retinaldehyde can be reduced to all-trans-retinol through the action of RDHs that preferentially use NADPH as cofactor or by aldo-keto reductases (AKR). All-trans-retinaldehyde can be further oxidized to all-trans-retinoic acid (RA) by retinaldehyde dehydrogenases (RALDH1, RALDH2, and RALDH3) which are members of the aldehyde dehydrogenase family (i.e. ALDH1A1, ALDH1A2, and ALDH1A3, respectively). RA can be further oxidized to 4-hydroxy-retinoic acid by cytochrome P450s (CYP26A1, CYP26B1, and CYP26C1) which is considered the first step of RA degradation as it leads to more easily excreted metabolites. RA can initiate a signaling event through binding to nuclear RA receptors (RARα, RARβ, and RARγ) that regulate transcription of target genes.
